RHEA:88475: N-[(5Z)-dodecenoyl]-L-tyrosine + O2 = (2E)-N-[(5Z)-dodecenoyl]-2-dehydrotyrosine + H2O2

Left side:
- N-[(5Z)-dodecenoyl]-L-tyrosine [N-[(5Z)-dodecenoyl]-L-tyrosine(1-)]: CHEBI:747641; formula C21H30NO4, charge -1
- O2 [dioxygen]: CHEBI:15379; formula O2, charge 0; SMILES O=O
Right side:
- (2E)-N-[(5Z)-dodecenoyl]-2-dehydrotyrosine [(2E)-N-[(5Z)-dodecenoyl)-2-dehydrotyrosine(1-)]: CHEBI:747714; formula C21H28NO4, charge -1
- H2O2 [hydrogen peroxide]: CHEBI:16240; formula H2O2, charge 0; SMILES OO
Status: approved, chemically balanced.
Specific form of: an N-(fatty acyl)-L-tyrosine + O2 = a (2E)-N-acyl-2-dehydrotyrosine + H2O2 (RHEA:88247)

Literature: PMID:37328106, PMID:34099916
